# uncharacterized protein
KEGG ortholog K09930

## Functional classification
- KEGG Orthology (KO) > Not Included in Pathway or Brite > Poorly characterized > Function unknown

## Genes in model organisms
- Pseudomonas aeruginosa PAO1: PA3283, PA4106

## Cross-references
- COG: COG3220
